Dimethylallyl diphosphate biosynthesis in Pseudoalteromonas translucida (strain TAC 125)

Class: Isoprenoid biosynthesis

Sub-pathway: dimethylallyl diphosphate from (2E)-4-hydroxy-3-methylbutenyl diphosphate
Step 1 of 1: 4-hydroxy-3-methylbut-2-enyl diphosphate reductase, gene ispH (PSHAa0921), UniProt Q3IE99, EC 1.17.7.4
  isopentenyl diphosphate + 2 oxidized [2Fe-2S]-[ferredoxin] + H2O = (2E)-4-hydroxy-3-methylbut-2-enyl diphosphate + 2 reduced [2Fe-2S]-[ferredoxin] + 2 H(+) [RHEA:24488]
  dimethylallyl diphosphate + 2 oxidized [2Fe-2S]-[ferredoxin] + H2O = (2E)-4-hydroxy-3-methylbut-2-enyl diphosphate + 2 reduced [2Fe-2S]-[ferredoxin] + 2 H(+) [RHEA:24825]
  Cofactors: [4Fe-4S] cluster
  Function: Catalyzes the conversion of 1-hydroxy-2-methyl-2-(E)-butenyl 4-diphosphate (HMBPP) into a mixture of isopentenyl diphosphate (IPP) and dimethylallyl diphosphate (DMAPP). Acts in the terminal step of the DOXP/MEP pathway for isoprenoid precursor biosynthesis.
  Evidence for the pathway: by sequence model
